Proposed mechanism for IL-1Beta-induced upregulation of IGFBP1
Direct regulation of IGF-binding protein 1 promoter by interleukin-1β via an insulin- and FoxO-1-independent mechanism. L. Shi, et al. Am J Physiol Endocrinol Metab. 2016 Apr 15;310(8):E612-E623. PMC4835944, F9

Proposed mechanism for IL-1β-induced upregulation of IGFBP1. The mechanisms of IL-1β-induced upregulation of IGFBP1 mRNA transcription in the liver are complex and involve several distinct pathways. In a healthy state, the insulin signaling is the main mechanism for IGFBP1 regulation that facilitates the coordinated regulation of its production in accordance to the feeding state of the organisms. The pathway involves activation of Akt and nuclear export of FoxO-1 transcription factor. IL-1β, however, can negate insulin signaling and can potentially interfere with insulin-dependent regulation of IGFBP1 by downregulation of Akt. IL-1β can also increase IGFBP1 transcription by elevating nuclear FoxO-1 trough JNK activation in an insulin-independent manner. The results from this study delineate a novel pathway allowing for increasing IGFBP1 mRNA and serum IGFBP1 levels in response to IL-1β through direct stimulation of IGFBP1 promoter activity in a manner that does not require FoxO-1 or the insulin response element. This novel pathway seemingly involves activation of nSMase-2 and ERK and can be surpassed by an active insulin pathway.

Text mining of the figure suggests these Homo sapiens genes: MAPK10, MAPK3, MAPK1, MAPK8, FOXO6, FOXO1, FOXO3, FOXO4, IL1B, SMPD3, MAPK9
